MNXR124052: ethidium export

Reaction: ethidium [side 1] = ethidium [side 2]
Mass and charge balanced. Transport between compartments.
Compounds:
- ethidium (MNXM52702; chebi:42478), C21H20N3, charge 1, SMILES CC[N+]1=C2C=C(N)C=CC2=C2C=CC(N)=CC2=C1C1=CC=CC=C1

The same reaction in each source database:
- MetaCyc TRANS-RXN0-539: ethidium [inside] => ethidium [outside]
- ModelSEED rxn46035 (ethidium export): ethidium [inside] = ethidium [outside]
